Pathway figure: DAB2IP in cancer
Paper: DAB2IP in cancer. Liang Liu, et al. Oncotarget. 2016 Jan 26;7(4):3766-3776. PMC4826168, F2
Candidate Homo sapiens genes, from OCR of the figure and alias matching: TRADD, DAB2IP, SRC, GSK3B, MTOR, CTNNB1, EGR1, ZEB1
Candidate Mus musculus genes, from OCR of the figure and alias matching: Tradd, Dab2ip, Src, ras, Gsk3b, Mtor, Myc, Ctnnb1, Zeb1

Caption: DAB2IP function as a platform protein and exerts its tumor-supressing acitvity by targeting various critical signal pathways. Overall, DAB2IP inhibit the signaling leading to cell growth, epithelial-to-mesenchymal transition (EMT), angiogenesis, cancer stemness, and autophagy. However, DAB2IP facilitate the process of cell apoptosis, chemoresistance, and radioresistance process.
